CoA Biosynthesis in Methanothermobacter thermautotrophicus str. Delta H
Subsystem of Casini2022 - genome scale metabolic model (iMTD22IC) of Methanothermobacter thermautotrophicus Delta H (BioModels MODEL2211290001), a genome-scale metabolic model of Methanothermobacter thermautotrophicus str. Delta H. It holds 4 reactions and 3 genes.

1. CoaB: Phosphopantothenate-cysteine ligase (PPNCL2), EC 6.3.2.5
   (R)-4'-phosphopantothenate, D-4'-Phosphopantothenate + Cytidine triphosphate + L-Cysteine <=> (R)-4'-phosphopantothenoyl-L-cysteine, 4-P-N-pantothenoylcysteine + CMP, Cytidine-5'-monophosphate, Cytidylic acid, Cytidine monophosphate + 2 Intracellular proton, H+_c + Diphosphate  (cytosol)
   Genes: ISG35_05790

2. CoaC: Phosphopantothenoylcysteine decarboxylase (PPCDC), EC 4.1.1.36
   (R)-4'-phosphopantothenoyl-L-cysteine, 4-P-N-pantothenoylcysteine + Intracellular proton, H+_c <=> CO2 + Pantetheine 4'-phosphate, 4'-Phosphopantetheine  (cytosol)
   Genes: ISG35_05790

3. CoaD: Pantetheine-phosphate adenylyltransferase (PTPATi), EC 2.7.7.3
   ATP + Pantetheine 4'-phosphate, 4'-Phosphopantetheine => 3'-dephospho-CoA + Diphosphate  (cytosol)
   Genes: ISG35_09095

4. CoaE: Dephospho-CoA kinase (DPCOAK), EC 2.7.1.24
   ATP + 3'-dephospho-CoA => ADP + Coenzyme A, CoA-SH + Intracellular proton, H+_c  (cytosol)
   Genes: ISG35_02005